RHEA:44160: inositol-phosphate phosphatase

Enzyme classification: EC 3.1.3.25, inositol-phosphate phosphatase
Equation: 1D-myo-inositol 6-phosphate + H2O = myo-inositol + phosphate
Left side:
- 1D-myo-inositol 6-phosphate [1D-myo-inositol 6-phosphate(2−)]: CHEBI:64841; formula C6H11O9P, charge -2; SMILES O=P([O-])([O-])O[C@H]1[C@H](O)[C@H](O)[C@H](O)[C@@H](O)[C@@H]1O
- H2O [water]: CHEBI:15377; formula H2O, charge 0; SMILES O
Right side:
- myo-inositol: CHEBI:17268; formula C6H12O6, charge 0; SMILES O[C@H]1[C@H](O)[C@@H](O)[C@H](O)[C@@H](O)[C@H]1O
- phosphate [hydrogenphosphate]: CHEBI:43474; formula HO4P, charge -2; SMILES O=P([O-])([O-])O
Reaction SMILES (left to right): O=P([O-])([O-])O[C@H]1[C@H](O)[C@H](O)[C@H](O)[C@@H](O)[C@@H]1O.[H]O[H]>>O[C@H]1[C@H](O)[C@@H](O)[C@H](O)[C@@H](O)[C@H]1O.O=P([O-])([O-])O
Status: approved, chemically balanced.
Gene Ontology function: GO:0052834 inositol monophosphate phosphatase activity
Cross-references: MetaCyc RXN-10954
Specific form of: a myo-inositol phosphate + H2O = myo-inositol + phosphate (RHEA:24056)

Enzymes curated in Swiss-Prot (9 proteins, 7 organisms):
- Homo sapiens (Human): IMPA2, Inositol monophosphatase 2 (O14732; physiological direction left-to-right; experimental; PMID:17068342); IMPA1, Inositol monophosphatase 1 (P29218; physiological direction left-to-right; experimental; PMID:17068342)
- Bos taurus (Bovine): IMPA1, Inositol monophosphatase 1 (P20456; physiological direction left-to-right; by similarity)
- Mus musculus (Mouse): Impa1, Inositol monophosphatase 1 (O55023; physiological direction left-to-right; by similarity); Impa2, Inositol monophosphatase 2 (Q91UZ5; physiological direction left-to-right; by similarity)
- Pongo abelii (Sumatran orangutan) (Pongo pygmaeus abelii): IMPA1, Inositol monophosphatase 1 (Q5R4X0; physiological direction left-to-right; by similarity)
- Rattus norvegicus (Rat): Impa1, Inositol monophosphatase 1 (P97697; physiological direction left-to-right; by similarity)
- Sus scrofa (Pig): IMPA1, Inositol monophosphatase 1 (O77591; physiological direction left-to-right; by similarity)
- Xenopus laevis (African clawed frog): impa1, Inositol monophosphatase 1 (P29219; physiological direction left-to-right; by similarity)

Literature: PMID:2833231, PMID:9322233, PMID:4290245
